Curated chemical-gene interactions, Comparative Toxicogenomics Database
Organism: Sus scrofa

The compound results in decreased activity of protein:
- CYP11A1, CYP19A1, HSD17B1 (PMID 16151981)

Interactions in context:
- [the compound co-treated with Testosterone] affects the activity of CYP19A1 protein (PMID 16151981)
- [the compound co-treated with Androstenedione] results in increased activity of HSD17B1 protein (PMID 16151981)

Compound: 2,4,5,2',4',5'-hexachlorobiphenyl (MeSH C014024)
